Reaction: biotinate sulfoxide [side 1] = biotinate sulfoxide [side 2]
Mass and charge balanced. Transport between compartments.
Compounds:
- biotinate sulfoxide (MNXM3932; chebi:62046), C10H15N2O4S, charge -1, SMILES O=C([O-])CCCC[C@H]1[C@H]2NC(=O)N[C@H]2CS1=O

The same reaction in each source database:
- MetaCyc: d-biotin d-sulfoxide [outside] => d-biotin d-sulfoxide [inside]
- ModelSEED: d-biotin d-sulfoxide [inside] = d-biotin d-sulfoxide [outside]

Names: TRANS-RXN0-475.cp

Source identifiers: MetaCyc TRANS-RXN0-475, ModelSEED rxn29215
MetaNetX MNXR124026
